Biosynthesis of antibacterial compounds

Organism: Bacillus subtilis 168
Source: SubtiWiki functional category

Genes and their functions:
- acpK (BSU_17130): polyketide biosynthesis
   product: acyl carrier protein
- albA (BSU_37370): antilisterial bacteriocin (subtilosin) production
   product: radical S-adenosylmethionine enzyme
   reaction: catalyzes thioether bond formation in subtilosin A [PMID 22366720]
   cofactors: contains two Fe-S clusters [PMID 22366720]
- albB (BSU_37380): antilisterial bacteriocin (subtilosin) production
   localization: cell membrane (according to UniProt)
- albC (BSU_37390): export of antilisterial bacteriocin (subtilosin)
   product: ABC transporter (ATP-binding protein)
   localization: membrane associated (via albD) [PMID 10092453]
- albD (BSU_37400): export of antilisterial bacteriocin (subtilosin)
   product: ABC transporter (membrane protein)
   localization: cell membrane (according to UniProt)
- albE (BSU_37410): antilisterial bacteriocin (subtilosin) production
   product: processing protease
- albF (BSU_37420): antilisterial bacteriocin (subtilosin) production
- albG (BSU_37430): antilisterial bacteriocin (subtilosin) production
   localization: cell membrane (according to UniProt)
- bacA (BSU_37740): biosynthesis of the antibiotic bacilysin
   product: anticapsin biosynthesis protein, prephenate decarboxylase
   reaction: decarboxylation of prephenate [PMID 19776011]; H+ + prephenate => 3-[(4R)-4-hydroxycyclohexa-1,5-dien-1-yl]-2-oxopropanoate + CO2 (according to UniProt)
- bacB (BSU_37730): biosynthesis of the antibiotic bacilysin
   product: oxidase
   reaction: synthesis of 2-oxo-3-(4-oxocyclohexa-2,5-dienyl)propanoic acid, a precursor to L-anticapsin [PMID 19776011]; 3-[(4R)-4-hydroxycyclohexa-1,5-dien-1-yl]-2-oxopropanoate => 3-[(1E,4R)-4-hydroxycyclohex-2-en-1-ylidene]pyruvate (according to UniProt)
- bacC (BSU_37720): biosynthesis of the antibiotic bacilysin
   product: dihydroanticapsin 7-dehydrogenase
   reaction: oxidation of the C(7)-hydroxyl, penultimate step in bacilysin biosynthesis [PMID 23317005]; L-dihydroanticapsin + NAD+ => H+ + L-anticapsin + NADH (according to UniProt)
   cofactors: NAD+ [PMID 28158843]
- bacD (BSU_37710): biosynthesis of the antibiotic bacilysin
   product: alanine-anticapsin ligase
   EC: 6.3.2.28
   reaction: ligation of anticapsin to L-Ala to form bacilysin, ultimate step in bacilysin biosynthesis [PMID 23317005]; ATP + L-alanine + L-anticapsin => ADP + bacilysin + H+ + phosphate (according to UniProt)
- bacE (BSU_37700): self-protection to bacilysin
   product: efflux protein for bacilysin excretion
   localization: cell membrane (according to Swiss-Prot)
- bacF (BSU_37690): biosynthesis of the antibiotic bacilysin
   product: pyridoxal 5-phosphate-dependent stereospecific aminotransferase
   EC: 2.6.1.1
   reaction: YwfG catalyzes transamination of tetrahydro-4-hydroxyphenylpyruvate (with L-Phe as amino donor), to form tetrahydrotyrosine [PMID 20052993]
   cofactors: PLP
   localization: cytoplasm (according to Swiss-Prot)
- bacG (BSU_37680): biosynthesis of the antibiotic bacilysin
   product: short chain reductase
   reaction: BacG catalyzes the conjugate addition of hydride at the C4 olefinic terminus using NADH to yield the cyclohexenol- containing tetrahydro-4-hydroxyphenylpyruvate [PMID 20052993]; stereoselective reduction of dihydro-hydroxyphenylpyruvate (H2HPP) to tetrahydro-hydroxyphenylpyruvate (H4HPP), NADPH-dependent reductase that facilitates the conjugate addition of a hydride at the C(4) olefin terminus of H2HPP [PMID 23519407]
   cofactors: NADPH [PMID 23519407]
- bpsA (BSU_22050): polyketide synthesis
   product: type III polyketide synthase
   EC: 2.3.1.74
   reaction: synthesis of triketide pyrones from long-chain fatty acyl CoA thioesters as starter substrates and malonyl-CoA as an extender substrate [PMID 19465653]; 4-coumaroyl-CoA + 2 H+ + 3 malonyl-CoA => 2',4,4',6'-tetrahydroxychalcone + 3 CO2 + 4 CoA (according to UniProt)
- bpsB (BSU_22040): polyketide synthesis
   product: methyltransferase
   reaction: conversion of triketide pyrones to alkylpyrone methyl ethers [PMID 19465653]
- epeA (BSU_40150): control of liaR-liaS activity
   product: ABC transporter, ATP-binding protein
   localization: membrane associated (via epeB) [PMID 10092453]
- epeB (BSU_40140): control of liaR-liaS activity
   product: ABC transporter, permease
   localization: cell membrane [PMID 10092453]
- epeE (BSU_40170): control of liaR-liaS activity
   product: radical SAM epimerase
   reaction: epimerization of Val-36 and Ile-44 of epeX to the D-form [PMID 28644475]
   cofactors: two 4Fe-4S clusters [PMID 28644475]; SAM [PMID 28644475]
- epeP (BSU_40160): control of liaR-liaS activity
   product: membrane protease
   reaction: processing of modified epeX, results in mature peptide (residues 33-49) [PMID 28644475]
   localization: cell membrane [PMID 10092453]
- epeX (BSU_40180): conpetition with other bacteria, control of liaR-liaS activity
   product: secreted antimicrobial peptide
   modification: modified (epimerization of Val-36 and Ile-44 to the D-forms) by the radical SAM epimerase epeE [PMID 28644475, 23106164]; processing to the mature modified peptide (epipeptide) by the membrane protease epeP [PMID 28644475]
   localization: extracellular (processing requires epeP, transport by epeA-epeB) [PMID 23106164]
- nos (BSU_07630): production of nitric oxide
   product: nitric-oxide synthase
   reaction: NADPH-dependent oxidation of l-arginine into l-citrulline [PMID 25826316]; 2 L-arginine + 4 O2 + 3 reduced [flavodoxin] => 5 H+ + 4 H2O + 2 L-citrulline + 2 nitric oxide + 3 oxidized [flavodoxin] (according to UniProt)
   cofactors: heme b [PMID 20006999]; NADPH [PMID 25826316]; FMN or FAD [PMID 21635694]
- ntdA (BSU_10550): synthesis of the antibiotic kanosamine
   product: pyridoxal phosphate-dependent
   reaction: 3-oxo-d-glucose-6-phosphate + glutamate => kanosamine-6-phosphate [PMID 23586652]
   cofactors: pyridoxalphosphate [PMID 23586652]
- ntdB (BSU_10540): synthesis of the antibiotic kanosamine
   product: kanosamine-6-phosphate phosphatase
   reaction: kanosamine-6-phosphate => kanosamine [PMID 23586652]
- ntdC (BSU_10530): synthesis of the antibiotic kanosamine
   product: NAD-dependent glucose-6-phosphate dehydrogenase
   reaction: glucose-6-phosphate + NAD - 3-oxo-d-glucose-6-phosphate + NADH(2) [PMID 23586652]
   cofactors: NAD+ [PMID 23586652]
- ntdR (BSU_10560): regulation of the ntdA-ntdB-ntdC-glcP operon
   product: transcriptional regulator (LacI family)
   reaction: transcription activation of the ntdA-ntdB-ntdC-glcP operon [PMID 17056753]
   effectors: 3,3'-neotrehalosadiamine and kanosamine act as inducers [PMID 33619155, 14612444]
- pksB (BSU_17090): polyketide synthesis
- pksC (BSU_17100): polyketide (bacillaene) synthesis
   product: bacillaene synthase trans-acting acyltransferase
   reaction: holo-[ACP] + malonyl-CoA => CoA + malonyl-[ACP] (according to UniProt)
- pksD (BSU_17110): polyketide synthesis
- pksE (BSU_17120): polyketide synthesis
   reaction: holo-[ACP] + malonyl-CoA => CoA + malonyl-[ACP] (according to UniProt)
- pksF (BSU_17140): polyketide synthesis
   reaction: H+ + malonyl-[ACP] => acetyl-[ACP] + CO2 (according to UniProt)
- pksG (BSU_17150): polyketide synthesis
   product: hydroxymethylglutaryl CoA synthase
   reaction: 3-oxobutanoyl-[ACP] + acetyl-[ACP] + H2O => (3S)-hydroxy-3-methylglutaryl-[ACP] + H+ + holo-[ACP] (according to UniProt)
- pksH (BSU_17160): polyketide synthesis
- pksI (BSU_17170): polyketide synthesis
- pksJ (BSU_17180): polyketide synthesis
   product: polyketide synthase
- pksL (BSU_17190): polyketide synthesis
   product: polyketide synthase of type I
- pksM (BSU_17200): polyketide synthesis
   product: polyketide synthase
- pksN (BSU_17210): polyketide synthesis
   product: polyketide synthase of type I
- pksR (BSU_17220): polyketide synthesis
   product: polyketide synthase
- pksS (BSU_17230): polyketide synthesis
   product: hydroxylase of the polyketide produced by the pks cluster
   reaction: hydroxylation of dihydrobacillaene [PMID 17482575]
- ppsA (BSU_18340): production of the antibacterial compound plipastatin
   product: plipastatin synthetase
- ppsB (BSU_18330): production of the antibacterial compound plipastatin
   product: plipastatin synthetase
- ppsC (BSU_18320): production of the antibacterial compound plipastatin
   product: plipastatin synthetase
- ppsD (BSU_18310): production of the antibacterial compound plipastatin
   product: plipastatin synthetase
- ppsE (BSU_18300): production of the antibacterial compound plipastatin
   product: plipastatin synthetase
   localization: cytoplasm (according to UniProt)
- sboA (BSU_37350): antimicrobial peptide
   product: subtilosin A
   localization: secreted (according to Swiss-Prot)
- sboX (BSU_37360): unknown
   product: bacteriocin-like product
- sfp/1 (BSU_03569): phosphopantetheinylates a serine residue in each of the seven peptidyl carrier protein domains of the first three subunits of surfactin synthetase (SrfAA-SrfAB-SrfAC) and AcpK
   product: 4-phosphopantetheinyl transferase
   reaction: CoA + apo-[peptidyl-carrier protein] = adenosine 3',5'-bisphosphate + holo-[peptidyl-carrier protein] (according to Swiss-Prot)
- sfp/2 (BSU_03570): phosphopantetheinylates a serine residue in each of the seven peptidyl carrier protein domains of the first three subunits of surfactin synthetase (SrfAA-SrfAB-SrfAC) and AcpK
   product: 4-phosphopantetheinyl transferase
   reaction: CoA + apo-[peptidyl-carrier protein] = adenosine 3',5'-bisphosphate + holo-[peptidyl-carrier protein] (according to Swiss-Prot)
- srfAA (BSU_03480): antibiotic synthesis, biocontrol of fungal growth
   product: surfactin synthetase / competence
   modification: phosphorylation on Ser-1006 [PMID 17218307]
   localization: membrane [PMID 18763711]
- srfAB (BSU_03490): antibiotic synthesis
   product: surfactin synthetase / competence
   modification: phosphorylation on Ser-999 AND Ser-2045 [PMID 17218307]; phosphorylated on Arg-1378 [PMID 22517742]
   localization: membrane [PMID 18763711]
- srfAC (BSU_03510): antibiotic synthesis
   product: surfactin synthetase / competence
   modification: phosphorylation on Ser-1003 [PMID 17218307]
   localization: cell membrane [PMID 18763711]
- srfAD (BSU_03520): antibiotic synthesis
   product: surfactin synthetase / competence
   localization: cytoplasm (according to Swiss-Prot)
- sunA (BSU_21480): exported antimicrobial peptide
   product: sublancin 168 antimicrobial precursor peptide
   modification: contains a glucose attached to a cysteine residue, glycosylation is essential for its antimicrobial activity [PMID 21196935]
   localization: secreted [PMID 21196935]
- sunS (BSU_21450): biosynthesis of the antimicrobial peptide sublancin
   product: sublancin S-glycosyltransferase
   reaction: selectively modifies Cys22 in a 56-amino acid peptide substrate sunA and can accept a variety of NDP-sugars [PMID 21196935]
- sunT (BSU_21470): sublancin export and processing
   product: sublancin 168 lantibiotic ABC transporter
   localization: membrane [PMID 10092453]

Parent categories: Lifestyles > Coping with stress
